Ribosome biogenesis
Type: phenotype
Organism: Homo sapiens
Identifier: SIGNOR-PH164

Curated causal relations that act on it:
- MTERF4-NSUN4 mitochondiral ribosomal assembly complex (complex: MTERF4, NSUN4) up-regulates Ribosome biogenesis (phenotype).
  Evidence (PMID 15701510; Homo sapiens, muscle): The nicotinic ACh receptor is a member of the pentameric "Cys-loop" superfamily of transmitter-gated ion channels, which includes neuronal ACh receptors, GABAA receptors, 5-HT3 receptors and glycine receptors.1, 2, 3, 4, 5 The channel is found in high concentrations at the nerve–muscle synapse, where it mediates fast chemical transmission of electrical signals in response to ACh released from the nerve terminal into the synaptic cleft. It is a large (290 kDa) glyco-protein, assembled from a ring of homologous subunits (α, γ, α, β, δ) and divided into three domains
- PIN4 (Peptidyl-prolyl cis-trans isomerase NIMA-interacting 4) up-regulates Ribosome biogenesis (phenotype) (indirect).
  Evidence (PMID 12860119; Homo sapiens, HeLa cell): Par14 is a pre-rRNA processing factor involved in mammalian ribosome biogenesis, Par14 deficiency slowed cell growth (Fig. 3A) and reduced the production of 18 and 28 S rRNAs
- RPS6 (Small ribosomal subunit protein eS6) up-regulates Ribosome biogenesis (phenotype) (indirect).
  Evidence (PMID 19812304; in vitro): The stimulation of S6K1 activity by mTORC1 leads to increases in mRNA biogenesis, cap-dependent translation and elongation, and the translation of ribosomal proteins through regulation of the activity of many proteins, such as S6K1 aly/REF-like target (SKAR), programmed cell death 4 (PDCD4), eukaryotic elongation factor 2 kinase (eEF2K) and ribosomal protein S6
  Evidence (PMID 23318442; Mus musculus): Ribosomal protein S6 kinase activity controls the ribosome biogenesis transcriptional program
- Rix1 complex (complex: NOL9, PELP1, WDR18, SENP3, TEX10) up-regulates Ribosome biogenesis (phenotype) (indirect).
  Evidence (PMID 22190736; Homo sapiens, HEK-293 cell): In this study, we show that LAS1L forms a protein complex with PELP1, TEX10, NOL9, SENP3, and WDR18. Our data demonstrate that all the components of the LAS1L complex cosediment with the pre-60S ribosomal particle and are required for proper processing of the 32S rRNA intermediate.These findings demonstrate that the LAS1L complex is critical for ribosome biogenesis and cell proliferation and provide additional evidence that multiple protein complexes have distinct functions in the synthesis of eukaryotic ribosomes.